Schematic presentation of labeling in glutamate, glutamine and GABA from [1-13C]glucose and [1,2-13C]acetate
Alteration of glial-neuronal metabolic interactions in a mouse model of Alexander disease. Tore Wergeland Meisingset, et al. Glia. ;58(10):1228-1234. PMC2908901, F1

Schematic presentation of labeling in glutamate, glutamine and GABA from [1-13C]glucose and [1,2-13C]acetate. Most of the [4-13C]glutamate observed is synthesized from [1-13C]glucose and located in glutamatergic neurons; it can also be generated from [4-13C]glutamine from astrocytes (A). Glutamatergic neurons release [4-13C]glutamate which can be converted to [4-13C]glutamine in astrocytes, which also can synthesize [4-13C]glutamate via their own TCA cycle (B). [1,2-13C]acetate is metabolized only in astrocytes and [4,5-13C]glutamine can be formed (C) which may be converted to [4,5-13C]glutamate in glutamatergic and GABAergic neurons (C). The latter can convert this glutamate to [1,2-13C]GABA (C). In GABAergic neurons [2-13C]GABA is formed from [1-13C]glucose (D). Interpretation of the results obtained from 13C MRS is based on the different metabolic fates of [1-13C]glucose and [1,2-13C]acetate (Figure 1). [1-13C]glucose enters both astrocytes and neurons approximately equally () and is transformed via glycolysis to [3-13C]pyruvate (Figure 1). The latter can be transported into mitochondria to enter the TCA cycle as acetyl CoA or be converted to lactate, mostly in astrocytes, to be transported to neurons (, ). In neurons lactate can be oxidized to pyruvate and then be converted to [2-13C]acetyl CoA and enter the TCA cycle. Approximately 70% of the acetyl CoA from glucose used for glutamate synthesis in the brain is metabolized in neurons and 30 % in astrocytes (, ). After several steps, [4-13C]glutamate is formed (Figure 1 A,B,D). In principal, some neuronal [4-13C]glutamate could be derived from [4-13C]glutamine synthesized in astrocytes from [1-13C]glucose (1B). However, showed that [4-13C]glutamate formation was not impaired when astrocytic TCA cycle activity was stopped. In GABAergic neurons, [2-13C]GABA can be formed from [1-13C]glucose (Figure 1D). In astrocytes, [4-13C]glutamine can be synthesized from [1-13C]glucose (Figure 1B), but as just noted, this is apparently not a significant precursor of neuronal glutamate. In contrast, [4-13C]glutamate that is taken up by astrocytes, following release from neurons, can be used to synthesize [4-13C]glutamine (Figure 1B), and approximately 40% of [4-13C]glutamine is derived via this pathway (). Astrocytes can also convert [1,2-13C]acetate directly to [1,2-13C]acetyl CoA, and after several steps, produce [4,5-13C]glutamate and [4,5-13C]glutamine (Figure 1C). The [4,5-13C]glutamine is released and can be converted to [4,5-13C]glutamate in neurons. In GABAergic neurons this glutamate can be decarboxylated to [1,2-13C]GABA (Figure 1C). For simplicity only first turn isotopomers are shown in Figure 1. If α-[4-13C]ketoglutarate stays in the TCA cycle, [3-13C]/[2-13C]glutamate can be formed. For details on the isotopomers derived from the second turn see ().
